# small Cajal body-specific RNA 1
KEGG ortholog K27152
Symbol: SCARNA1, ACA35

[Functional classification]
- KEGG Orthology (KO) > Brite Hierarchies > Protein families: genetic information processing > Spliceosome
- KEGG Orthology (KO) > Brite Hierarchies > RNA family > Non-coding RNAs
- Spliceosome > Splicing related RNAs
- Non-coding RNAs > Other eukaryotic RNA > Small Cajal body-specific RNA

[Genes in model organisms]
- Homo sapiens (human): SCARNA1
- Mus musculus (house mouse): Gm22767
- Rattus norvegicus (rat): Scarna1
- Danio rerio (zebrafish): 137488015

[References]
- Kiss AM et al. Human box H/ACA pseudouridylation guide RNA machinery. Mol Cell Biol 24:5797-807 (2004) doi:10.1128/MCB.24.13.5797-5807.2004
